An enzyme

[Reaction]
(1) O-phosphoethanolamine + H2O = ethanolamine + phosphate
(2) phosphocholine + H2O = choline + phosphate

[Reactions in KEGG]
Ethanolamine phosphate + H2O <=> Ethanolamine + Orthophosphate (R06870)
Choline phosphate + H2O <=> Choline + Orthophosphate (R06871)

[Substrates]
O-phosphoethanolamine; H2O; phosphocholine

[Products]
ethanolamine; phosphate; choline

[Pathways]
Glycerophospholipid metabolism (map00564)
Metabolic pathways (map01100)

This enzyme is phosphoethanolamine/phosphocholine phosphatase.
EC 3.1.3.75
Class: Hydrolases > Acting on ester bonds > Phosphoric-monoester hydrolases
Systematic name: phosphoethanolamine phosphohydrolase
Also called: PHOSPHO1; 3X11A

[Comment]
Requires active site Mg2+ but also works, to a lesser extent, with Co2+ and Mn2+. The enzyme is highly specific for phosphoethanolamine and phosphocholine.

[Orthologs]
phosphoethanolamine/phosphocholine phosphatase (pchP, K21830)
phosphoethanolamine/phosphocholine phosphatase (PHOSPHO1, K06124): human PHOSPHO1

[History]
EC 3.1.3.75 created 2004

[References]
Houston B et al. Identification and cloning of a novel phosphatase expressed at high levels in differentiating growth plate chondrocytes. Biochim Biophys Acta 1448:500-6 (1999) PMID:9990301
Stewart AJ et al. Comparative modelling of human PHOSPHO1 reveals a new group of phosphatases within the haloacid dehalogenase superfamily. Protein Eng 16:889-95 (2003) PMID:14983068
Roberts SJ et al. Human PHOSPHO1 exhibits high specific phosphoethanolamine and phosphocholine phosphatase activities. Biochem J 382:59-65 (2004) PMID:15175005
